LPP (Homo sapiens): relations recorded in Comparative Toxicogenomics Database
Pathway Commons computed the links between genes from records about chemicals. Many just mean that two genes share a chemical or a treatment in the cited papers.

LPP has its expression controlled by ESR1 [PMID 20884965]; NOG [PMID 27188386].
LPP has its state changed by CXCL8 [PMID 25435355, 28238931]; HSPA1A [PMID 25435355, 31730894]; OGA.
LPP is affected by 17beta-estradiol [PMID 19167446]; 2,3,7,8-tetrachlorodibenzodioxine [PMID 21632981]; 4,4'-sulfonyldiphenol [PMID 31601247]; Bisphenol B [PMID 34186270]; CGP 52608 [PMID 28238834]; Copper [PMID 20971185]; FR900359 [PMID 37730182]; N(alpha)-methyl-L-tryptophan [PMID 31054353]; Resveratrol [PMID 25888808]; aflatoxin B1 [PMID 19770486, 20106945, 22100608, 27153756, 30157460]; all-trans-retinoic acid [PMID 12875902, 33167477]; alpha phellandrene [PMID 25075043]; aristolochic acid A [PMID 33212167]; benzo[a]pyrene [PMID 19770486, 20064835, 20106945, 21632981, 21715664, 22316170 and 4 more]; bisphenol A [PMID 31601247]; bisphenol F [PMID 34186270]; butanal [PMID 26079696]; cadmium atom [PMID 35301059]; caffeine [PMID 35688186]; calcitriol [PMID 12875902]; carbamazepine [PMID 25979313]; cisplatin [PMID 19561079, 27392435]; copper(II) sulfate [PMID 19549813]; crotonaldehyde [PMID 20471460]; cyclosporin A [PMID 25562108].
LPP is affected by dicrotophos [PMID 28302478]; dorsomorphin [PMID 27188386]; doxorubicin [PMID 29385562, 29803840]; enzyme inhibitor [PMID 23301498]; fulvestrant [PMID 31601247]; gallic acid [PMID 34408198]; geldanamycin [PMID 26705709]; genistein [PMID 20884965]; hydralazine [PMID 17183730]; ivermectin [PMID 32959892]; leflunomide [PMID 28988120]; methylmercury chloride [PMID 23179753, 27188386, 28001369]; ochratoxin A [PMID 30559759]; ozone [PMID 35430440]; paracetamol [PMID 21420995]; phenylmercury acetate [PMID 26272509, 27188386]; polychlorobiphenyl [PMID 21334430]; rotenone [PMID 29955902]; sodium dichromate [PMID 17685462]; temozolomide [PMID 31758290]; tert-butyl hydroperoxide [PMID 15336504]; trichostatin A [PMID 24935251, 26272509, 27188386]; troglitazone [PMID 19140230]; valproic acid [PMID 17183730, 25979313, 27188386, 28001369, 29154799].
LPP is in a complex with RORA.